Reaction: 3-deoxy-D-manno-octulosonate + phosphate = 3-deoxy-alpha-D-manno-2-octulosonate-8-phosphate + H2O
Mass and charge balanced.
Compounds:
- 3-deoxy-D-manno-octulosonate (MNXM734869; chebi:16064), C8H13O8, charge -1, SMILES O=C([O-])C(=O)C[C@@H](O)[C@@H](O)[C@H](O)[C@H](O)CO
- phosphate (MNXM9; chebi:43474), HO4P, charge -2, SMILES [H]OP(=O)([O-])[O-]
- 3-deoxy-alpha-D-manno-2-octulosonate-8-phosphate (MNXM739664; chebi:85985), C8H12O11P, charge -3, SMILES O=C([O-])[C@@]1(O)C[C@@H](O)[C@@H](O)[C@@H]([C@H](O)COP(=O)([O-])[O-])O1
- H2O (WATER; mnx:WATER), H2O, charge 0, SMILES [H]O[H]

The same reaction in each source database:
- BiGG: 3-Deoxy-D-manno-2-octulosonate + Phosphate = H2O H2O + 3-Deoxy-D-manno-octulosonate 8-phosphate
- ModelSEED: H2O + 3-Deoxy-D-manno-octulosonate8-phosphate = Phosphate + KDO
- VMH: Water + 3-Deoxy-D-manno-octulosonate 8-phosphate => hydrogenphosphate + 3-Deoxy-D-manno-2-octulosonate

Names: 3-deoxy-manno-octulosonate-8-phosphatase; 3-Deoxy-D-manno-octulosonate-8-phosphate 8-phosphohydrolase; 3-deoxy-D-manno-octulosonate-8-phosphate 8-phosphohydrolase; R03350; KDO-8PPHOSPHAT-RXN; reac_454; rxn420_p
EC numbers: 3.1.3.45 (3-deoxy-manno-octulosonate-8-phosphatase)
Source identifiers: BiGG KDOPP, ModelSEED rxn02404, ModelSEED rxn30717, ModelSEED rxn32076, VMH KDOPP
MetaNetX MNXR152025
